cyclocreatine
Canis lupus familiaris, Comparative Toxicogenomics Database, MeSH C012260

Effects on cell and tissue processes:
- cyclocreatine results in increased blood coagulation, fibrin clot formation, in Lung (PMID 34411581)
- cyclocreatine results in decreased creatinine metabolic process, in Serum (PMID 34411581)
- cyclocreatine results in decreased creatinine metabolic process, in Urine (PMID 34411581)
- [cyclocreatine results in decreased creatinine metabolic process] which results in decreased abundance of Creatinine, in Serum (PMID 34411581)
- [cyclocreatine results in decreased creatinine metabolic process] which results in decreased abundance of Creatinine, in Urine (PMID 34411581)
- cyclocreatine results in decreased glucose homeostasis, in Serum (PMID 34411581)
- [cyclocreatine results in decreased glucose homeostasis] which results in decreased abundance of Blood Glucose, in Serum (PMID 34411581)
- cyclocreatine results in increased monocyte migration into blood stream, in Blood (PMID 34411581)
- cyclocreatine results in increased negative regulation of eating behavior (PMID 34411581)
- cyclocreatine results in increased negative regulation of lymphocyte migration, in Blood (PMID 34411581)
- cyclocreatine results in increased positive regulation of cellular extravasation, in Lung (PMID 34411581)
- cyclocreatine results in increased positive regulation of neutrophil migration, in Blood (PMID 34411581)
- cyclocreatine results in increased positive regulation of vacuole organization, in Heart Ventricles, Myocytes, Cardiac (PMID 34411581)
- cyclocreatine results in increased positive regulation of vacuole organization, in Liver (PMID 34411581)
- cyclocreatine results in increased positive regulation of vacuole organization, in Adrenal Glands (PMID 34411581)
- cyclocreatine results in increased positive regulation of vacuole organization, in Kidney Medulla (PMID 34411581)
- cyclocreatine results in increased positive regulation of vacuole organization, in Hamstring Muscles, Muscle Fibers, Skeletal (PMID 34411581)
- cyclocreatine results in increased positive regulation of vacuole organization, in Tongue, Muscle Fibers, Skeletal (PMID 34411581)
- cyclocreatine results in increased positive regulation of vacuole organization, in Gastrointestinal Tract, Myocytes, Smooth Muscle (PMID 34411581)
- cyclocreatine results in increased positive regulation of vacuole organization, in Aorta, Myocytes, Smooth Muscle (PMID 34411581)
- cyclocreatine results in increased positive regulation of vacuole organization, in Urinary Bladder, Myocytes, Smooth Muscle (PMID 34411581)
